Pathway figure: What Kind of Signaling Maintains Pluripotency and Viability in Human-Induced Pluripotent Stem Cells Cultured on Laminin-511 with Serum-Free Medium?
Paper: What Kind of Signaling Maintains Pluripotency and Viability in Human-Induced Pluripotent Stem Cells Cultured on Laminin-511 with Serum-Free Medium?. Yoshiki Nakashima, et al. Biores Open Access. 2016;5(1):84-93. PMC4834485, F2

Caption: Signaling pathways in serum-free and feeder cell-free culture systems (using MEF-CM on Matrigel). Matrigel includes laminin-111, collagen IV, fibronectin, and vitronectin and supports robust hPSC growth. Collagen IV binds to α2β1 integrin and transduces a RhoGAP function to activate PI3K binding to AKT; activation of the latter pathway promotes cell growth in hiPSCs. Vitronectin supports the maintenance of hPSCs through αVβ5 integrin. αVβ1 integrin is able to recognize vitronectin and fibrinogen. Fibronectin can also bind to αVβ1 integrin and α5β1 integrin to promote secretion of laminin-332, -511, -521, and collagen IV from hiPSCs. hPSC, human pluripotent stem cells; MEF-CM, MEF-conditioned medium.
